Organism: Homo sapiens

## Function
This alpha-adrenergic receptor mediates its action by association with G proteins that activate a phosphatidylinositol- calcium second messenger system. Its effect is mediated by G(q) and G(11) proteins

Enzyme or complex: Alpha-1A adrenergic receptor (ADRA1A, UniProt P35348)